# Tidutamab (USAN/INN)
KEGG drug D11845

Properties:
- Formula: C5633H8660N1504O1740S38
- Exact mass: 126430.4782
- Mol weight: 126508.60
- Type: Peptide Bispecific antibody
- Sequence: (A chain) EVQLVESGGG LVQPGGSLRL SCAASGFTFS DYGMAWFRQA PGKGLEWVSF ISNLGYSIYY ADSVKGRFTI SRDNAKNSLY LQMNSLRAED TAVYYCARAP YDYDSFDPMD YWGQGTLVTV SSASTKGPSV FPLAPSSKST SGGTAALGCL VKDYFPEPVT VSWNSGALTS GVHTFPAVLQ SSGLYSLSSV VTVPSSSLGT QTYICNVNHK PSDTKVDKKV EPKSCDKTHT CPPCPAPPVA GPSVFLFPPK PKDTLMISRT PEVTCVVVDV KHEDPEVKFN WYVDGVEVHN AKTKPREEEY NSTYRVVSVL TVLHQDWLNG KEYKCKVSNK ALPAPIEKTI SKAKGQPREP QVYTLPPSRE EMTKNQVSLT CDVSGFYPSD IAVEWESDGQ PENNYKTTPP VLDSDGSFFL YSKLTVDKSR WEQGDVFSCS VMHEALHNHY TQKSLSLSPG K (B chain) DIVMTQSPDS LAVSLGERAT INCKSSQSLL NSRNRKNYLA WYQQKPDQSP KLLIYWASTR ESGVPDRFSG SGSGTDFTLT ISSLQAEDVA VYYCKQSYYL WTFGGGTKVE IKRTVAAPSV FIFPPSDEQL KSGTASVVCL LNNFYPREAK VQWKVDNALQ SGNSQESVTE QDSKDSTYSL SSTLTLSKAD YEKHKVYACE VTHQGLSSPV TKSFNRGEC (C chain) EVQLVESGGG LVQPGGSLRL SCAASGFTFS TYAMNWVRQA PGKGLEWVGR IRSKYNNYAT YYADSVKGRF TISRDDSKNT LYLQMNSLRA EDTAVYYCVR HGNFGDSYVS WFAYWGQGTL VTVSSGKPGS GKPGSGKPGS GKPGSQAVVT QEPSLTVSPG GTVTLTCGSS TGAVTTSNYA NWVQQKPGKS PRGLIGGTNK RAPGVPARFS GSLLGGKAAL TISGAQPEDE ADYYCALWYS NHWVFGGGTK LTVLEPKSSD KTHTCPPCPA PPVAGPSVFL FPPKPKDTLM ISRTPEVTCV VVDVKHEDPE VKFNWYVDGV EVHNAKTKPR EEQYNSTYRV VSVLTVLHQD WLNGKEYKCK VSNKALPAPI EKTISKAKGQ PREPQVYTLP PSREQMTKNQ VKLTCLVKGF YPSDIAVEWE SNGQPENNYK TTPPVLDSDG SFFLYSKLTV DKSRWQQGNV FSCSVMHEAL HNHYTQKSLS LSPGK (Disulfide bridge: A22-A96, A149-A205, A225-B219, A231-C265, A234-C268, A265-A325, A371-A429, B23-B94, B139-B199, C22-C98, C167-C235, C299-C359, C405-C463)

Efficacy:
- Antineoplastic, Immunomodulator, Anti-somatostatin receptor 2 antibody

Targets:
- SSTR2
- CD3E

Pathways of the targets:
- cAMP signaling pathway (hsa04024)
- Neuroactive ligand-receptor interaction (hsa04080)

Classification:
- Target-based classification of drugs > G Protein-coupled receptors > Rhodopsin family > Somatostatin > SSTR2
- Target-based classification of drugs > Cell surface molecules and ligands > Other cell surface molecules > CD molecules > CD3E

Cross-references:
- CAS: 2148354-90-7
- PubChem: 433774520
